Category: α-Crystallin Chaperone (CryA)
Organism: Homo sapiens
Source: TCDB, family

Members (2):
1. CRYAA, CRYAB